Curated chemical-gene interactions, Comparative Toxicogenomics Database (part 66 of 72)
Organism: Homo sapiens

- [[Air Pollutants results in increased abundance of the compound] which results in decreased biosynthetic process of antibacterial peptides active against Gram-positive bacteria] which results in decreased secretion of DEFB4A protein, in A549 Cells (PMID 25847963)
- F3 protein promotes the reaction [the compound results in increased blood coagulation, fibrin clot formation], in Coronary Vessels, Endothelial Cells (PMID 24752501)
- the compound results in increased blood coagulation, fibrin clot formation, in Coronary Vessels, Endothelial Cells (PMID 24752501)
- the compound results in increased blood coagulation, fibrin clot formation, in Human Umbilical Vein Endothelial Cells (PMID 29378354)
- [Air Pollutants results in increased abundance of the compound] which affects blood vessel development, in Carotid Arteries, Tunica Intima, Tunica Media (PMID 26142402)
- the compound results in decreased blood vessel diameter maintenance, in Arteries (PMID 20507901)
- the compound results in decreased bone development, in Bone and Bones (PMID 25153026)
- the compound affects brain development, in Brain (PMID 32659528)
- Acetylcysteine inhibits the reaction [the compound results in decreased C-5 methylation of cytosine], in Neural Stem Cells, Cell Line, Tumor (PMID 27624276)
- Acetylcysteine inhibits the reaction [[the compound results in decreased C-5 methylation of cytosine] which results in decreased abundance of 5-Methylcytosine], in Neural Stem Cells, Cell Line, Tumor (PMID 27624276)
- Glutathione inhibits the reaction [the compound results in decreased C-5 methylation of cytosine], in Neural Stem Cells, Cell Line, Tumor (PMID 27624276)
- Glutathione inhibits the reaction [[the compound results in decreased C-5 methylation of cytosine] which results in decreased abundance of 5-Methylcytosine], in Neural Stem Cells, Cell Line, Tumor (PMID 27624276)
- the compound results in decreased C-5 methylation of cytosine, in Neural Stem Cells, Cell Line, Tumor (PMID 27624276)
- [the compound results in decreased C-5 methylation of cytosine] which results in decreased abundance of 5-Methylcytosine, in Neural Stem Cells, Cell Line, Tumor (PMID 27624276)
- S-Adenosylmethionine inhibits the reaction [the compound results in decreased C-5 methylation of cytosine], in Neural Stem Cells, Cell Line, Tumor (PMID 27624276)
- S-Adenosylmethionine inhibits the reaction [[the compound results in decreased C-5 methylation of cytosine] which results in decreased abundance of 5-Methylcytosine], in Neural Stem Cells, Cell Line, Tumor (PMID 27624276)
- ethyl-1-(4-(2*3*3-trichloroacrylamide)phenyl)-5-(trifluoromethyl)-1H-pyrazole-4-carboxylate inhibits the reaction [the compound affects calcium-mediated signaling], in Pluripotent Stem Cells, Myocytes, Cardiac (PMID 30806761)
- the compound affects calcium-mediated signaling, in Pluripotent Stem Cells, Myocytes, Cardiac (PMID 30806761)
- naringenin promotes the reaction [[Vehicle Emissions results in increased abundance of the compound] which results in increased cAMP biosynthetic process], in Lung, Cell Line, Tumor, Intracellular Space (PMID 31301536)
- Roflumilast promotes the reaction [[Vehicle Emissions results in increased abundance of the compound] which results in increased cAMP biosynthetic process], in Lung, Cell Line, Tumor, Intracellular Space (PMID 31301536)
- [Vehicle Emissions results in increased abundance of the compound] which results in increased cAMP biosynthetic process, in Lung, Cell Line, Tumor, Intracellular Space (PMID 31301536)
- [Polydeoxyribonucleotides co-treated with the compound] affects cAMP metabolic process, in Lung, Cell Line (PMID 32985769)
- [[Polydeoxyribonucleotides co-treated with the compound] affects cAMP metabolic process] which results in increased secretion of Cyclic AMP, in Lung, Cell Line (PMID 32985769)
- Curcumin inhibits the reaction [the compound results in increased cell-cell adhesion via plasma-membrane adhesion molecules], in Human Umbilical Vein Endothelial Cells, U937 Cells (PMID 29244817)
- the compound results in increased cell-cell adhesion via plasma-membrane adhesion molecules, in Human Umbilical Vein Endothelial Cells, U937 Cells (PMID 29244817)
- the compound affects cell chemotaxis, in Thyroid Gland, Cell Line, Tumor (PMID 38098751)
- the compound results in increased cell chemotaxis, in Lung, Cell Line, Tumor (PMID 29913439)
- 2-(1,3-benzodioxol-5-yl)-N-(5-methyl-4-(1-(2-methylbenzoyl)-2,3-dihydroindol-5-yl)-1,3-thiazol-2-yl)acetamide inhibits the reaction [peoniflorin inhibits the reaction [the compound results in increased cell death]], in Bronchi, Cells, Cultured (PMID 38705442)
- [Air Pollutants results in increased abundance of the compound] which results in increased cell death, in Leukocytes, Mononuclear (PMID 38698414)
- Ascorbic Acid inhibits the reaction [the compound results in increased cell death], in Hep G2 Cells (PMID 24139157)
- [CFTR protein mutant form results in increased susceptibility to the compound] which results in increased cell death, in Bronchi, Epithelial Cells, Cells, Cultured (PMID 33206642)
- the compound results in increased cell death, in U937 Cells (PMID 16263508)
- the compound results in increased cell death, in Hep G2 Cells (PMID 24139157)
- the compound results in increased cell death, in Lung, Bronchi, Epithelial Cells, Cell Line (PMID 26856867)
- the compound results in increased cell death, in Monocytes, Cells, Cultured (PMID 23236439)
- the compound results in increased cell death (PMID 27670152)
- the compound results in increased cell death, in Lung, Epithelial Cells, Cell Line (PMID 15744755)
- the compound results in increased cell death, in Lung, Cell Line (PMID 32985769)
- the compound results in increased cell death, in Bronchi, Cells, Cultured (PMID 38705442)
- peoniflorin inhibits the reaction [the compound results in increased cell death], in Bronchi, Cells, Cultured (PMID 38705442)
- Polydeoxyribonucleotides inhibits the reaction [the compound results in increased cell death], in Lung, Cell Line (PMID 32985769)
- the compound results in decreased cell growth, in Human Umbilical Vein Endothelial Cells, Cell Line (PMID 25876056)
- the compound results in decreased cell growth, in Bronchi, Epithelial Cells, Cell Line, Transformed (PMID 23576315)
- the compound results in decreased cell migration, in Keratinocytes, Cell Line (PMID 25336953)
- the compound results in increased cell migration, in A549 Cells (PMID 28846189, 37126650)
- the compound results in increased cell migration, in Lung, Cell Line, Transformed (PMID 31520698)
- the compound results in increased cell migration, in Lung, Cell Line, Tumor (PMID 29913439)
- Acetylcysteine inhibits the reaction [the compound results in increased cell population proliferation], in Pulmonary Alveoli, Epithelial Cells, Cell Line, Tumor (PMID 16455839)
- alpha-naphthoflavone inhibits the reaction [[the compound analog co-treated with Estradiol] results in decreased cell population proliferation], in MCF-7 Cells (PMID 15253042)
- alpha-naphthoflavone inhibits the reaction [the compound analog results in decreased cell population proliferation], in MCF-7 Cells (PMID 15253042)
- Curcumin inhibits the reaction [the compound results in decreased cell population proliferation], in Lung, Epithelial Cells, Cell Line (PMID 22273695)
- Curcumin inhibits the reaction [the compound results in decreased cell population proliferation], in MCF-7 Cells (PMID 22273695)
- manganese (III) meso-tetrakis(N-ethylpyridinium-2-yl)porphyrin inhibits the reaction [the compound results in increased cell population proliferation], in Pulmonary Alveoli, Epithelial Cells, Cell Line, Tumor (PMID 16455839)
- nutlin 3 inhibits the reaction [the compound results in decreased cell population proliferation], in Keratinocytes, Cell Line (PMID 25336953)
- Oleic Acid inhibits the reaction [the compound results in decreased cell population proliferation], in HaCaT Cells (PMID 38456238)
- the compound affects cell population proliferation, in Lung, Fibroblasts (PMID 23526962)
- [the compound analog co-treated with Estradiol] results in decreased cell population proliferation, in MCF-7 Cells (PMID 15253042)
- the compound analog results in decreased cell population proliferation, in Lung, Epithelial Cells, Cell Line, Tumor (PMID 22331617)
- the compound analog results in decreased cell population proliferation, in MCF-7 Cells (PMID 15253042)
- the compound results in decreased cell population proliferation, in Cornea, Epithelial Cells, Cell Line (PMID 23722391)
- the compound results in decreased cell population proliferation, in Conjunctiva, Epithelial Cells, Cell Line (PMID 23722391)
- the compound results in decreased cell population proliferation, in Ear, Middle, Epithelial Cells, Cell Line (PMID 22209256)
- the compound results in decreased cell population proliferation, in Lung, Pulmonary Alveoli, Epithelial Cells, Cell Line (PMID 21842833)
- the compound results in decreased cell population proliferation, in Monocytes, Cell Line, Tumor (PMID 21842833)
- the compound results in decreased cell population proliferation, in Bronchi, Epithelial Cells, Cell Line (PMID 19329556, 32911023)
- the compound results in decreased cell population proliferation, in Lung, Epithelial Cells, Cell Line, Tumor (PMID 22331617)
- the compound results in decreased cell population proliferation, in Keratinocytes, Cell Line (PMID 25336953)
- the compound results in decreased cell population proliferation, in Lung, Epithelial Cells, Cell Line (PMID 22273695)
- the compound results in decreased cell population proliferation, in MCF-7 Cells (PMID 22273695)
- the compound results in decreased cell population proliferation, in A549 Cells (PMID 25983017)
- the compound results in decreased cell population proliferation, in Embryonic Stem Cells, Cell Line (PMID 32745510)
- the compound results in decreased cell population proliferation, in HaCaT Cells (PMID 38456238)
- the compound results in decreased cell population proliferation, in Thyroid Gland, Cell Line, Tumor (PMID 38098751)
- the compound results in increased cell population proliferation, in Pulmonary Alveoli, Epithelial Cells, Cell Line, Tumor (PMID 16455839)
- the compound results in increased cell population proliferation, in A549 Cells (PMID 24515752)
- pyrazolanthrone inhibits the reaction [the compound results in increased cell population proliferation], in Pulmonary Alveoli, Epithelial Cells, Cell Line, Tumor (PMID 16455839)
- QB 102 inhibits the reaction [the compound results in decreased cell population proliferation], in Keratinocytes, Cell Line (PMID 25336953)
- SN50 peptide inhibits the reaction [the compound results in increased cell population proliferation], in Pulmonary Alveoli, Epithelial Cells, Cell Line, Tumor (PMID 16455839)
- U 0126 inhibits the reaction [the compound results in decreased cell population proliferation], in Keratinocytes, Cell Line (PMID 25336953)
- [Vehicle Emissions results in increased abundance of the compound] which results in decreased cell population proliferation, in Keratinocytes, Cell Line (PMID 31551408)
- [Vehicle Emissions results in increased abundance of the compound] which results in decreased cell population proliferation, in Foreskin, Epidermis, Keratinocytes, Cells, Cultured, Cell Nucleus (PMID 31551408)
- Acetylcysteine inhibits the reaction [the compound results in decreased cell redox homeostasis], in Neural Stem Cells, Cell Line, Tumor (PMID 27624276)
- Acetylcysteine inhibits the reaction [[the compound results in decreased cell redox homeostasis] which results in decreased abundance of Antioxidants], in Neural Stem Cells, Cell Line, Tumor (PMID 27624276)
- Glutathione inhibits the reaction [the compound results in decreased cell redox homeostasis], in Neural Stem Cells, Cell Line, Tumor (PMID 27624276)
- Glutathione inhibits the reaction [[the compound results in decreased cell redox homeostasis] which results in decreased abundance of Antioxidants], in Neural Stem Cells, Cell Line, Tumor (PMID 27624276)
- the compound results in decreased cell redox homeostasis, in Neural Stem Cells, Cell Line, Tumor (PMID 27624276)
- [the compound results in decreased cell redox homeostasis] which results in decreased abundance of Antioxidants, in Neural Stem Cells, Cell Line, Tumor (PMID 27624276)
- S-Adenosylmethionine inhibits the reaction [the compound results in decreased cell redox homeostasis], in Neural Stem Cells, Cell Line, Tumor (PMID 27624276)
- S-Adenosylmethionine inhibits the reaction [[the compound results in decreased cell redox homeostasis] which results in decreased abundance of Antioxidants], in Neural Stem Cells, Cell Line, Tumor (PMID 27624276)
- 10-(6'-plastoquinonyl)decyltriphenylphosphonium inhibits the reaction [[the compound affects cellular calcium ion homeostasis] which results in increased abundance of Calcium], in Cornea, Epithelial Cells, Cell Line, Transformed, Intracellular Space (PMID 39393465)
- Fish Oils inhibits the reaction [[Vehicle Emissions results in increased abundance of the compound] which results in decreased cellular calcium ion homeostasis], in Keratinocytes, Cell Line, Intracellular Space (PMID 30669248)
- hyperoside inhibits the reaction [the compound results in decreased cellular calcium ion homeostasis], in HaCaT Cells (PMID 38848825)
- Oleic Acid inhibits the reaction [[the compound affects cellular calcium ion homeostasis] which results in increased abundance of Calcium], in HaCaT Cells (PMID 38456238)
- the compound affects cellular calcium ion homeostasis, in HaCaT Cells (PMID 38456238)
- the compound affects cellular calcium ion homeostasis, in Lung, Macrophages, Cells, Cultured (PMID 35839670)
- the compound affects cellular calcium ion homeostasis, in Cornea, Epithelial Cells, Cell Line, Transformed, Intracellular Space (PMID 39393465)
- [the compound affects cellular calcium ion homeostasis] which affects the abundance of Calcium, in Lung, Macrophages, Cells, Cultured (PMID 35839670)
- [the compound affects cellular calcium ion homeostasis] which results in increased abundance of Calcium, in HaCaT Cells (PMID 38456238)
- [the compound affects cellular calcium ion homeostasis] which results in increased abundance of Calcium, in Cornea, Epithelial Cells, Cell Line, Transformed, Intracellular Space (PMID 39393465)
- the compound analog affects cellular calcium ion homeostasis, in Lung, Macrophages, Cells, Cultured (PMID 35839670)
- [the compound analog affects cellular calcium ion homeostasis] which results in increased abundance of Calcium, in Lung, Macrophages, Cells, Cultured (PMID 35839670)
- the compound results in decreased cellular calcium ion homeostasis, in HaCaT Cells (PMID 38848825)
- [Vehicle Emissions results in increased abundance of the compound] which affects cellular calcium ion homeostasis, in Keratinocytes, Cell Line, Intracellular Space (PMID 30669248)
- 4-phenylbutyric acid inhibits the reaction [[the compound affects cellular iron ion homeostasis] which results in increased abundance of Iron], in Neurons, Cell Line, Tumor, Intracellular Space (PMID 36700298)
- Chloroquine inhibits the reaction [[the compound affects cellular iron ion homeostasis] which results in increased abundance of Iron], in Neurons, Cell Line, Tumor, Intracellular Space (PMID 36700298)
- the compound affects cellular iron ion homeostasis, in Neurons, Cell Line, Tumor (PMID 36700298)
- [the compound affects cellular iron ion homeostasis] which results in increased abundance of Iron, in Neurons, Cell Line, Tumor, Intracellular Space (PMID 36700298)
- 4-phenylbutyric acid inhibits the reaction [the compound results in decreased cellular metabolic process], in Neurons, Cell Line, Tumor (PMID 36700298)
- Acetylcysteine inhibits the reaction [[Peanut Oil results in increased abundance of the compound] which results in decreased cellular metabolic process], in Human Umbilical Vein Endothelial Cells (PMID 30878009)
- Acetylcysteine inhibits the reaction [[Vehicle Emissions results in increased abundance of the compound] which results in decreased cellular metabolic process], in A549 Cells (PMID 37832483)
- Acetylcysteine inhibits the reaction [[Vehicle Emissions results in increased abundance of the compound] which results in decreased cellular metabolic process], in Bronchi, Epithelial Cells, Cell Line, Transformed (PMID 37832483)
- [Air Pollutants results in increased abundance of the compound analog] which affects cellular metabolic process, in Bronchi, Epithelial Cells, Cell Line, Transformed (PMID 38156290)
- [Air Pollutants results in increased abundance of the compound] which results in decreased cellular metabolic process, in Turbinates, Fibroblasts, Cells, Cultured (PMID 30758914)
- [Air Pollutants results in increased abundance of the compound] which results in decreased cellular metabolic process, in Bronchi, Epithelial Cells, Cell Line (PMID 26382838, 29753072)
- [Air Pollutants results in increased abundance of the compound] which results in decreased cellular metabolic process, in Keratinocytes, Cells, Cultured (PMID 29731195)
- [Air Pollutants results in increased abundance of the compound] which results in decreased cellular metabolic process, in A549 Cells (PMID 25847963, 31669364, 33007542)
- [Air Pollutants results in increased abundance of the compound] which results in decreased cellular metabolic process, in Bronchi, Epithelial Cells, Cell Line, Transformed, Mitochondria (PMID 25460656)
- [Air Pollutants results in increased abundance of the compound] which results in decreased cellular metabolic process, in Olfactory Mucosa, Cells, Cultured (PMID 32487172)
- [Air Pollutants results in increased abundance of the compound] which results in decreased cellular metabolic process, in Bronchi, Epithelial Cells, Cell Line, Transformed (PMID 38156290)
- [[Air Pollutants results in increased abundance of the compound] which results in increased modulation by virus of host process] which results in decreased cellular metabolic process, in A549 Cells (PMID 31669364)
- benzyloxycarbonylvalyl-alanyl-aspartyl fluoromethyl ketone inhibits the reaction [the compound results in decreased cellular metabolic process], in Neurons, Cell Line, Tumor (PMID 36700298)
- [Cadmium Chloride results in increased abundance of Cadmium] affects the reaction [[Air Pollutants results in increased abundance of the compound analog] which affects cellular metabolic process], in Bronchi, Epithelial Cells, Cell Line, Transformed (PMID 38156290)
- [Cadmium Chloride results in increased abundance of Cadmium] inhibits the reaction [[Air Pollutants results in increased abundance of the compound] which results in decreased cellular metabolic process], in Bronchi, Epithelial Cells, Cell Line, Transformed (PMID 38156290)
- [Cadmium Chloride results in increased abundance of Cadmium] inhibits the reaction [[Vehicle Emissions results in increased abundance of the compound] which results in increased cellular metabolic process], in Bronchi, Epithelial Cells, Cell Line, Transformed (PMID 38156290)
- Chloroquine inhibits the reaction [the compound results in decreased cellular metabolic process], in Neurons, Cell Line, Tumor (PMID 36700298)
- Deferoxamine inhibits the reaction [the compound results in decreased cellular metabolic process], in Neurons, Cell Line, Tumor (PMID 36700298)
- Deferoxamine inhibits the reaction [[Vehicle Emissions results in increased abundance of the compound] which results in decreased cellular metabolic process], in A549 Cells (PMID 37832483)
- Deferoxamine inhibits the reaction [[Vehicle Emissions results in increased abundance of the compound] which results in decreased cellular metabolic process], in Bronchi, Epithelial Cells, Cell Line, Transformed (PMID 37832483)
- dieckol inhibits the reaction [the compound results in decreased cellular metabolic process], in Dermis, Fibroblasts, Cell Line (PMID 33164846)
- diphlorethohydroxycarmalol inhibits the reaction [the compound results in decreased cellular metabolic process], in Dermis, Fibroblasts, Cells, Cultured (PMID 32111060)
- dorsomorphin promotes the reaction [[Air Pollutants results in increased abundance of the compound] which results in decreased cellular metabolic process], in Bronchi, Epithelial Cells, Cell Line (PMID 29753072)
- epigallocatechin gallate inhibits the reaction [the compound results in decreased cellular metabolic process], in Dermis, Fibroblasts, Cells, Cultured (PMID 31252129)
- ferrostatin-1 inhibits the reaction [the compound results in decreased cellular metabolic process], in Neurons, Cell Line, Tumor (PMID 36700298)
- ferrostatin-1 inhibits the reaction [[Vehicle Emissions results in increased abundance of the compound] which results in decreased cellular metabolic process], in A549 Cells (PMID 37832483)
- ferrostatin-1 inhibits the reaction [[Vehicle Emissions results in increased abundance of the compound] which results in decreased cellular metabolic process], in Bronchi, Epithelial Cells, Cell Line, Transformed (PMID 37832483)
- Fluticasone inhibits the reaction [the compound results in decreased cellular metabolic process], in Nasal Cavity, Turbinates, Fibroblasts, Cells, Cultured (PMID 31822346)
- MitoTEMPO inhibits the reaction [[Vehicle Emissions results in increased abundance of the compound] which results in decreased cellular metabolic process], in A549 Cells (PMID 37832483)
- MitoTEMPO inhibits the reaction [[Vehicle Emissions results in increased abundance of the compound] which results in decreased cellular metabolic process], in Bronchi, Epithelial Cells, Cell Line, Transformed (PMID 37832483)
- necrostatin-1 inhibits the reaction [the compound results in decreased cellular metabolic process], in Cornea, Epithelial Cells (PMID 35247514)
- NPTX1 protein affects the reaction [[Air Pollutants results in increased abundance of the compound] which results in decreased cellular metabolic process], in Olfactory Mucosa, Cells, Cultured (PMID 32487172)
- the compound affects cellular metabolic process, in Lung, Cell Line, Tumor (PMID 28384515)
- the compound results in decreased cellular metabolic process, in Dermis, Fibroblasts, Cells, Cultured (PMID 30213068, 31252129, 32111060)
- the compound results in decreased cellular metabolic process, in Nasal Cavity, Turbinates, Fibroblasts, Cells, Cultured (PMID 31822346)
- the compound results in decreased cellular metabolic process, in Turbinates, Fibroblasts, Cells, Cultured (PMID 29979839)
- the compound results in decreased cellular metabolic process, in Myocytes, Cardiac, Cell Line, Transformed (PMID 30986742)
- the compound results in decreased cellular metabolic process, in Lung, Cell Line (PMID 32985769)
- the compound results in decreased cellular metabolic process, in Bronchi, Epithelial Cells, Cell Line (PMID 32911023, 32996690)
- the compound results in decreased cellular metabolic process, in Dermis, Fibroblasts, Cell Line (PMID 33164846)
- the compound results in decreased cellular metabolic process, in Bronchi, Epithelial Cells, Cell Line, Transformed (PMID 30354488)
- the compound results in decreased cellular metabolic process, in Human Umbilical Vein Endothelial Cells (PMID 34678319)
- the compound results in decreased cellular metabolic process, in Neurons, Cell Line, Tumor (PMID 34718062, 36700298)
- the compound results in decreased cellular metabolic process, in Cornea, Epithelial Cells (PMID 35247514)
- the compound results in decreased cellular metabolic process, in Hair Follicle, Cells, Cultured (PMID 33911773)
- the compound results in decreased cellular metabolic process, in Cornea, Epithelial Cells, Cell Line (PMID 36786954)
- the compound results in increased cellular metabolic process, in Lung, Cell Line, Transformed (PMID 31520698)
- [Peanut Oil results in increased abundance of the compound] which results in decreased cellular metabolic process, in Human Umbilical Vein Endothelial Cells (PMID 30878009, 31026735)
- Polydeoxyribonucleotides inhibits the reaction [the compound results in decreased cellular metabolic process], in Lung, Cell Line (PMID 32985769)
- [Polystyrenes results in increased abundance of the compound] which affects cellular metabolic process, in A549 Cells (PMID 31756791)
- [PRKAA2 protein affects the susceptibility to [Air Pollutants results in increased abundance of the compound]] which affects cellular metabolic process, in Bronchi, Epithelial Cells, Cell Line (PMID 29753072)
- Thioctic Acid inhibits the reaction [[Air Pollutants results in increased abundance of the compound] which results in decreased cellular metabolic process], in Turbinates, Fibroblasts, Cells, Cultured (PMID 30758914)
- [Vehicle Emissions results in increased abundance of the compound] which results in decreased cellular metabolic process, in Lung, Cell Line, Tumor (PMID 31301536)
- [Vehicle Emissions results in increased abundance of the compound] which results in decreased cellular metabolic process, in Neurons, Cell Line, Tumor (PMID 31099309)
- [Vehicle Emissions results in increased abundance of the compound] which results in decreased cellular metabolic process, in A549 Cells (PMID 37832483)
- [Vehicle Emissions results in increased abundance of the compound] which results in decreased cellular metabolic process, in Bronchi, Epithelial Cells, Cell Line, Transformed (PMID 37832483)
- [Vehicle Emissions results in increased abundance of the compound] which results in increased cellular metabolic process, in Bronchi, Epithelial Cells, Cell Line, Transformed (PMID 38156290)
- [Air Pollutants results in increased abundance of the compound] which results in decreased cellular respiration, in Olfactory Mucosa, Cells, Cultured (PMID 32487172)
- the compound results in decreased cellular respiration, in Neurons, Cell Line, Tumor (PMID 34718062)
- Acetylcysteine inhibits the reaction [the compound results in increased cellular response to DNA damage stimulus], in Neurons, Cell Line, Tumor (PMID 28153600)
- [Ethidium co-treated with Uridine] inhibits the reaction [the compound results in increased cellular response to DNA damage stimulus], in Caco-2 Cells (PMID 21658250)
- EUK-134 inhibits the reaction [the compound results in increased cellular response to DNA damage stimulus], in Caco-2 Cells (PMID 21658250)
- Glutathione inhibits the reaction [the compound results in increased cellular response to DNA damage stimulus], in Neurons, Cell Line, Tumor (PMID 28153600)
- the compound analog results in increased cellular response to DNA damage stimulus, in Lung, Epithelial Cells, Cell Line, Tumor (PMID 16242274, 22331617)
- the compound results in increased cellular response to DNA damage stimulus, in Hep G2 Cells (PMID 24121055, 24139157)
- the compound results in increased cellular response to DNA damage stimulus, in Monocytes, Cell Line, Tumor (PMID 21842833)
- the compound results in increased cellular response to DNA damage stimulus, in Lung, Pulmonary Alveoli, Epithelial Cells, Cell Line (PMID 21842833)
- the compound results in increased cellular response to DNA damage stimulus, in Human Umbilical Vein Endothelial Cells (PMID 21842833)
- the compound results in increased cellular response to DNA damage stimulus, in Bronchi, Epithelial Cells, Cells, Cultured (PMID 21162728)
- the compound results in increased cellular response to DNA damage stimulus, in Lung, Epithelial Cells, Cell Line (PMID 17683978, 22273695, 24114850)
- the compound results in increased cellular response to DNA damage stimulus, in Lung, Epithelial Cells, Cell Line, Tumor (PMID 15279835, 22331617)
- the compound results in increased cellular response to DNA damage stimulus, in MCF-7 Cells (PMID 22273695)
- the compound results in increased cellular response to DNA damage stimulus, in Neurons, Cell Line, Tumor (PMID 28153600)
- the compound results in increased cellular response to DNA damage stimulus, in Human Umbilical Vein Endothelial Cells, Cells, Cultured (PMID 29108743)
- the compound results in increased cellular response to DNA damage stimulus, in Lymphocytes (PMID 29202419)
- the compound results in increased cellular response to DNA damage stimulus, in Caco-2 Cells (PMID 21658250)
- the compound results in increased cellular response to DNA damage stimulus, in Bronchi, Epithelial Cells, Cell Line (PMID 32911023, 33964422)
- RAD51 protein inhibits the reaction [the compound results in increased cellular response to DNA damage stimulus], in Bronchi, Epithelial Cells, Cell Line (PMID 32911023)
- [2-methyl-2H-pyrazole-3-carboxylic acid (2-methyl-4-o-tolylazophenyl)amide results in decreased cellular response to inorganic substance] which results in decreased susceptibility to the compound, in Bronchi, Epithelial Cells, Cell Line (PMID 29753051)
- [3-(4-methylphenylsulfonyl)-2-propenenitrile results in decreased cellular response to inorganic substance] which results in decreased susceptibility to the compound, in Bronchi, Epithelial Cells, Cell Line (PMID 29753051)
- [Acetylcysteine results in decreased cellular response to inorganic substance] which results in decreased susceptibility to the compound, in Bronchi, Epithelial Cells, Cell Line (PMID 29753051)
- the compound results in increased cellular response to inorganic substance, in Bronchi, Epithelial Cells, Cell Line (PMID 29753051)
- [the compound results in increased cellular response to inorganic substance] which results in increased susceptibility to the compound, in Bronchi, Epithelial Cells, Cell Line (PMID 29753051)
- [[[Vehicle Emissions results in increased abundance of Air Pollutants] which results in increased abundance of the compound] which results in increased cellular response to oxidative stress] which results in increased abundance of 8-epi-prostaglandin F2alpha, in Lung (PMID 37141245)
- [Air Pollutants results in increased abundance of the compound] which results in increased cellular senescence, in A549 Cells (PMID 25847963)

Compound: Particulate Matter (MeSH D052638)
